EC 1.2.3.8: pyridoxal oxidase

Reaction catalysed:
- pyridoxal + O2 + H2O = 4-pyridoxate + H2O2 + H(+)
Class: Oxidoreductases (EC 1.-.-.-) > Acting on the aldehyde or oxo group of donors (EC 1.2.-.-) > With oxygen as acceptor (EC 1.2.3.-)
Rhea reactions: pyridoxal + O2 + H2O = 4-pyridoxate + H2O2 + H(+) (RHEA:23724)
Cofactors recorded on its proteins: [2Fe-2S] cluster (9), FAD (9), Mo-molybdopterin (9)

Swiss-Prot proteins (9 in 7 organisms):
- Bos taurus (Bovine): AOX1 (P48034)
- Cavia porcellus (Guinea pig): AOX1 (H9TB17)
- Homo sapiens (Human): AOX1 (Q06278)
- Macaca fascicularis (Crab-eating macaque) (Cynomolgus monkey): AOX1 (Q5FB27)
- Mus musculus (Mouse): Aox1 (O54754), Aox3 (G3X982)
- Oryctolagus cuniculus (Rabbit): AOX1 (P80456)
- Rattus norvegicus (Rat): Aox1 (Q9Z0U5), Aox3 (Q5QE80)
